Neurl3 (MGI:MGI:2429944)
Organism: Mus musculus
Type: Gene Ontology causal activity model

Annotated activities:
- Neurl3 acts causally upstream of or within protein ubiquitination [PMID 15936721]
- Neurl3 has ubiquitin protein ligase activity [PMID 15936721]